cttnl (ZFIN:ZDB-GENE-040426-1610)
Organism: Danio rerio
Type: Gene Ontology causal activity model

Annotated activities:
- cttnl acts causally upstream of or within angiogenesis [PMID 21847094]
- cttnl acts causally upstream of or within blood vessel development [PMID 21847094]